Relations of Homo sapiens FOXI1 in Comparative Toxicogenomics Database, through Pathway Commons
Gene-to-gene relations here were derived automatically, often by joining two papers through a shared chemical. They need not mean that one gene acts on the other.

FOXI1 has its expression controlled by PPARA [PMID 19710929].
FOXI1 is affected by Aflatoxin B2 alpha [PMID 30157460]; CGP 52608 [PMID 28238834]; Glyphosate [PMID 31874349]; Mercury [PMID 19937285]; Resveratrol [PMID 23557933]; amosite asbestos [PMID 29626692]; benzo[a]pyrene [PMID 27901495, 30157460]; crocidolite asbestos [PMID 29626692]; diazinon [PMID 22964155]; nickel atom [PMID 25583101]; permethrin [PMID 37047231]; pirinixic acid [PMID 19710929]; valproic acid [PMID 15901671, 24383497].
FOXI1 is in a complex with RORA.